Compound: 2-Amino-3-methylbenzoate
KEGG compound C16571

Properties
  Formula: C8H9NO2
  Exact mass: 151.0633
  Mol weight: 151.16

Reactions
  2,6-Dimethylaniline <=> 2-Amino-3-methylbenzoate (R08302)

Pathways
  Drug metabolism - cytochrome P450 (map00982)

Cross-references
  CAS: 4389-45-1
  PubChem: 51090900
  ChEBI: 80574
  PDB-CCD: 3M0[PDBj]
  NIKKAJI: J80.815F
